γ-resorcylate degradation II

Organisms with evidence: Rhodococcus jostii RHA1, Rhizobium sp. MTP-10005, Paraburkholderia phenoliruptrix, Corynebacterium glutamicum ATCC 13032, Rhodococcus opacus, Cupriavidus pinatubonensis JMP134, Sphingobium indicum, Pseudomonas knackmussii, Pseudomonas sp. P51, Sphingobium chlorophenolicum, Hydrogenophaga intermedia
Source: MetaCyc
The source copy stores no step order; order and directions below are inferred from shared metabolites.

Steps:
1. γ-resorcylate + H+ <=> resorcinol + CO2 (EC 4.1.1.103; RXN-17555)
   enzyme: γ-resorcylate decarboxylase [Rhodococcus jostii], encoded by tsdA (RHA1_ro01859)
   enzyme: γ-resorcylate decarboxylase [Rhizobium sp. MTP-10005], encoded by graF (Q60GU1); cofactors: Zn2+
2. resorcinol + NADH + oxygen + H+ => hydroxyquinol + NAD+ + H2O (EC 1.14.13.220; RXN-17558)
   enzyme: resorcinol 4-hydroxylase (NADH) [Rhodococcus jostii], encoded by tsdB (RHA1_ro01860)
3. hydroxyquinol + oxygen => 2 H+ + 2-maleylacetate (EC 1.13.11.37; RXN-10137)
   enzyme: hydroxyquinol 1,2-dioxygenase [Rhizobium sp. MTP-10005], encoded by graB (A1IIX3); cofactors: Fe3+
   enzyme: 1,2,4-trihydroxybenzene 1,2-dioxygenase [Burkholderia phenoliruptrix], encoded by tftH (Q45076)
   enzyme: hydroxyquinol 1,2-dioxygenase [Corynebacterium glutamicum], encoded by Cgl3056, Cgl1160
   enzyme: 1,2,4-trihydroxybenzene 1,2-dioxygenase, gene not recorded; inhibited by EDTA, 2,2'-dipyridyl, azide, o-phenanthroline, Ag+, Hg2+, Mg2+
   enzyme: hydroxyquinol 1,2-dioxygenase [Rhodococcus opacus], encoded by npcC (Q6F4M7)
   enzyme: hydroxyquinol 1,2-dioxygenase [Rhodococcus jostii], encoded by tsdC (Q0SFL8)
   enzyme: 1,2,4-trihydroxybenzene 1,2-dioxygenase, encoded by pnpC (C6FI44)
4. 2-maleylacetate + NAD(P)H + H+ => 3-oxoadipate + NAD(P)+ (EC 1.3.1.32; MALEYLACETATE-REDUCTASE-RXN)
   enzyme: maleylacetate reductase, encoded by pnpE (C1I208)
   enzyme: maleylacetate reductase [Burkholderia phenoliruptrix], encoded by tftE (Q45072)
   enzyme: 2-maleylacetate reductase [Ralstonia eutropha], encoded by tcpD (Q471H8)
   enzyme: maleylacetate reductase [Sphingobium japonicum], encoded by linF (SJA_C2-04820)
   enzyme: 2-maleylacetate reductase, encoded by clcE
   enzyme: maleylacetate reductase [Pseudomonas knackmussii], encoded by clcE (O30847)
   enzyme: maleylacetate reductase [Ralstonia eutropha], encoded by tfdFI (Reut_D6463)
   enzyme: maleylacetate reductase [Corynebacterium glutamicum], encoded by Cgl1159 (Q8NR93), Cgl3057 (Q8NL91)
   enzyme: maleylacetate reductase [Rhizobium sp. MTP-10005], encoded by graC (A1IIX4)
   enzyme: maleylacetate reductase [Rhodococcus jostii], encoded by tsdD (Q0SFL7)
   enzyme: maleylacetate reductase [Rhodococcus opacus], encoded by macA (O84992)
   enzyme: 2-maleylacetate reductase [Pseudomonas sp. P51], encoded by tcbF (P27101)
   enzyme: maleylacetate reductase [Sphingobium chlorophenolicum], encoded by pcpE (Q8KN40)
   enzyme: 2-maleylacetate reductase [Hydrogenophaga intermedia], encoded by MAR

Genes (24): tsdA, graF, tsdB, graB, tftH, Cgl3056, Cgl1160, npcC, tsdC, pnpC, pnpE, tftE, tcpD, linF, clcE, tfdFI, Cgl1159, graC, tsdD, macA, tcbF, pcpE, Cgl3057, MAR

Identifier: PWY-7772
Synonyms: γ-resorcylate degradation II,2,6-dihydroxybenzoate degradation II; resorcinol degradation II
Pathway class: γ-Resorcylate Degradation
Expected taxonomic range: Bacteria
Key reactions: resorcinol 4-hydroxylase (NADH)
